MNXR134238: reaction in the MetaNetX namespace

Reaction: beta-alanine = beta-aminopropionitrile
Not balanced or not checked.
Compounds:
- beta-alanine (MNXM144; chebi:57966), C3H7NO2, charge 0, SMILES [NH3+]CCC(=O)[O-]
- beta-aminopropionitrile (MNXM4482; chebi:27413), C3H6N2, charge 0, SMILES N#CCCN

The same reaction in each source database:
- ModelSEED rxn00666: beta-Alanine = 3-Aminopropiononitrile
